Caption: Enrichment analysis of KEGG pathway of genes related to Anthocyanidin (left) flavonoid metabolic pathway (right). The key enzymes involved in the pathway include PAL (phenylalanine ammonia-lyase), C4H (cinnamate 4-hydroxylase), 4CL (4-coumaroyl-CoA ligase), CHS (chalcone synthase), CHI (chalcone isomerase), F3H (flavanone 3-hydroxylase), F3′H (flavonoid 3′-hydroxylase), F3′5′H (flavonoid 3′,5′-hydroxylase), DFR (dihydroflavonol 4-reductase), ANS (anthocyanidin synthase), UFGT (UDP-glucose: flavonoid 3-O-glucosyltransferase), and GST (glutathione S-transferase)
Paper: Transcriptomic Insights into Anthocyanin Biosynthesis in Aronia melanocarpa Callus Under Different Light Conditions. Mingjun Hou, et al. Int J Mol Sci. 2025 Oct;26(19). PMC12525018, F4
Pathway figure: Enrichment analysis of KEGG pathway of genes related to Anthocyanidin (left) flavonoid metabolic pathway (right)
